SBML model, repository wikipathways/SARS-CoV-2-WikiPathways: WP4965
Converted automatically from a diagram. The converter did not recognize some arrows, so a reaction below may stand for an inhibition or another kind of link.

Publication: PMID 16007097

The spike protein of SARS-CoV down regulates ACE2, leading to deregulation of the renin-angiotensin system. This deregulation can be the cause of lung injury that is linked to SARS-CoV infection. This work was done in a mouse model.
[STIMULATION:idcc7fc0b6] Invalid interaction type. [TBAR:idf8eda287] Invalid interaction type. [STIMULATION:idfa0e6009] Invalid interaction type. [:c9c43] Shape can not be part of reaction. Tranforming to Unknown [:d7b3e] OVAL cannot be part of a complex. Skipping. [:cbc01] OVAL cannot be part of a complex. Skipping. [:d8199] OVAL cannot be part of a complex. Skipping. [:fda86] OVAL cannot be part of a complex. Skipping. [:e53de] OVAL cannot be part of a complex. Skipping. [:aa83a] OVAL cannot be part of a complex. Skipping. [:ba4a3] OVAL cannot be part of a complex. Skipping. [:b826f] OVAL cannot be part of a complex. Skipping. [:d54da] OVAL cannot be part of a complex. Skipping. [:e3aaf] OVAL cannot be part of a complex. Skipping. [:e6946] OVAL cannot be part of a complex. Skipping. [:c3e72] OVAL cannot be part of a complex. Skipping.

Compartments: comp_0 (size 1); 3. An increase in AT1R activity can lead to increased  vascular permeability and lung injury (size 1); default (size 1)

Species
- Agtr1a [3. An increase in AT1R activity can lead to increased  vascular permeability and lung injury]: symbol species_0; initial 0; Ensembl ENSMUSG00000049115
- Angiotensin-(1-7) [default]: symbol species_1; initial 0; CHEBI:55438
- Lung injury [3. An increase in AT1R activity can lead to increased  vascular permeability and lung injury]: symbol species_2; initial 0
- Angiotensinogen [default]: symbol species_3; initial 0; CHEBI:2720
- Angiotensin I [default]: symbol species_4; initial 0; HMDB HMDB0061196
- SARS-CoV [comp_0]: symbol species_5; initial 0
- Angiotensin-(1-9) [default]: symbol species_6; initial 0; CHEBI:80128
- Angiotensin II [default]: symbol species_7; initial 0; HMDB HMDB0001035
- species_8 [default]: initial 0
- Ace [3. An increase in AT1R activity can lead to increased  vascular permeability and lung injury]: symbol species_9; initial 0; Ensembl ENSMUSG00000020681
- Ace2 [3. An increase in AT1R activity can lead to increased  vascular permeability and lung injury]: symbol species_10; initial 0; Ensembl ENSMUSG00000015405
- Agtr2 [3. An increase in AT1R activity can lead to increased  vascular permeability and lung injury]: symbol species_11; initial 0; Ensembl ENSMUSG00000068122

Reactions
1. idf8eda287 (inhibition): Agtr2 [3. An increase in AT1R activity can lead to increased  vascular permeability and lung injury] => Lung injury [3. An increase in AT1R activity can lead to increased  vascular permeability and lung injury]
2. idc4c8fdab (biochemical reaction): Angiotensinogen [default] => Angiotensin I [default]
3. id3c85f717 (biochemical reaction): Angiotensin II [default] => Angiotensin-(1-7) [default]
   catalyst: Ace2 [3. An increase in AT1R activity can lead to increased  vascular permeability and lung injury]
   PMID 16007097
4. idcc7fc0b6: Angiotensin II [default] => Agtr1a [3. An increase in AT1R activity can lead to increased  vascular permeability and lung injury]
   PMID 16007097
5. id1fae067f: species_8 [default] => Ace2 [3. An increase in AT1R activity can lead to increased  vascular permeability and lung injury]
   PMID 16007097
6. idfa0e6009: Angiotensin II [default] => Agtr2 [3. An increase in AT1R activity can lead to increased  vascular permeability and lung injury]
7. a2a1e (biochemical reaction): Angiotensin I [default] => Angiotensin-(1-9) [default]
   catalyst: Ace2 [3. An increase in AT1R activity can lead to increased  vascular permeability and lung injury]
8. idc0a82d8 (biochemical reaction): Angiotensin I [default] => Angiotensin II [default]
   catalyst: Ace [3. An increase in AT1R activity can lead to increased  vascular permeability and lung injury]
9. idaa16182f (catalysis): Agtr1a [3. An increase in AT1R activity can lead to increased  vascular permeability and lung injury] => Lung injury [3. An increase in AT1R activity can lead to increased  vascular permeability and lung injury]
   PMID 16007097
   Overactivation of AT1R